Pathway figure: and  summarize the proposed catalytic cycle for the process with a monodentate ligand, namely triphenylphosphine, calculated using 6-31G**/B3LYP-D3 density functional theory (see the ESI for full computational details)
Paper: The origin of the ligand-controlled regioselectivity in Rh-catalyzed [(2 + 2) + 2] carbocyclizations: steric vs. stereoelectronic effects †Electronic supplementary information (ESI) available: Computational details, Cartesian coordinates and vibrational frequencies of all optimized structures. See DOI: 10.1039/c5sc02307f Click here for additional data file.  . Douglas W. Crandell, et al. Chem Sci. 2015 Dec 1;6(12):6896-6900. PMC5510011, SF2

Caption: and summarize the proposed catalytic cycle for the process with a monodentate ligand, namely triphenylphosphine, calculated using 6-31G**/B3LYP-D3 density functional theory (see the ESI for full computational details). Following the binding of the 1,6-enyne 1 to afford intermediate 5, oxidative addition traversing the transition state 5-TS at 11.5 kcal mol–1 generates the rhodacyclopentene 6, which is 10.1 kcal mol–1 lower in solution phase Gibbs free energy than the reactant complex 5. A second pathway was also considered, where prior to oxidative addition, one of the phosphine ligands dissociates from 5 and is replaced by an alkyne molecule to afford an alternative reactant complex 7. However, this substitution process is unfavorable by 17.7 kcal mol–1 (), however, and renders intermediate 7 higher in energy than the transition state 5-TS, disqualifying any reaction pathway that may be considered from 7. For example, the oxidative coupling of the tethered ene–yne moiety to form a rhodacycle that is equivalent to 6 from 7 requires an additional 18.3 kcal mol–1 in activation energy.
